bisphenol A
Sparidae, Comparative Toxicogenomics Database, MeSH C006780

Bisphenol A binds to protein:
- ESR1, ESR2 (PMID 19913605)
